NHSL3 (Homo sapiens): relations recorded in Comparative Toxicogenomics Database

NHSL3 is affected by Arsenic [PMID 25304211]; Arsenic Trioxide [PMID 20458559]; FR900359 [PMID 37730182]; Resveratrol [PMID 23557933]; Vitamin E [PMID 19244175]; atrazine [PMID 22378314]; benzo[a]pyrene [PMID 27901495]; bisphenol A [PMID 27685785]; butanal [PMID 26079696]; caffeine [PMID 35688186]; calcitriol [PMID 26485663]; coumarin [PMID 35688186]; dicrotophos [PMID 28302478]; genistein [PMID 16705744]; paracetamol [PMID 21420995, 29067470, 33387578]; quercetin [PMID 35688186]; sunitinib [PMID 31533062]; triclosan [PMID 30510588]; urethane [PMID 28818685]; valproic acid [PMID 29154799].